One subsystem of Curated model of A. baumannii AYE (BioModels MODEL2406250007), a genome-scale metabolic model of Acinetobacter baumannii AYE: 17 reactions and 30 genes.

1. Fructose-bisphosphatase, EC 3.1.3.11
   D-Fructose 1,6-bisphosphate + H2O -> D-Fructose 6-phosphate + Phosphate  (cytosol)
   Genes: ABAYE_RS05005
   Rhea 11067, 11065; MetaNetX MNXR99465

2. Glucose-6-phosphate isomerase, EC 5.3.1.9
   D-Glucose 6-phosphate <-> D-Fructose 6-phosphate  (cytosol)
   Genes: ABAYE_RS18860
   MetaNetX MNXR102535

3. Glucose 6 phosphate isomerase, EC 5.3.1.9
   Beta D glucose 6 phosphate <-> D-Fructose 6-phosphate  (cytosol)
   Genes: ABAYE_RS18860
   KEGG R03321; MetaNetX MNXR99910

4. Fructose-bisphosphate aldolase, EC 4.1.2.13
   D-Fructose 1,6-bisphosphate <-> Dihydroxyacetone phosphate + Glyceraldehyde 3-phosphate  (cytosol)
   Genes: ABAYE_RS10665
   Rhea 14729, 14732; KEGG R01068; MetaNetX MNXR99459

5. Triose-phosphate isomerase, EC 5.3.1.1
   Dihydroxyacetone phosphate <-> Glyceraldehyde 3-phosphate  (cytosol)
   Genes: ABAYE_RS17125
   Rhea 18587, 18588; KEGG R01015; MetaNetX MNXR104918

6. Glyceraldehyde-3-phosphate dehydrogenase, EC 1.2.1.12, 1.2.1.59
   Glyceraldehyde 3-phosphate + NAD+ + Phosphate <-> 3-Phospho-D-glyceroyl phosphate + H+ + NADH  (cytosol)
   Genes: ABAYE_RS05305
   Rhea 10303, 10300; KEGG R01061; MetaNetX MNXR100040

7. Phosphoglycerate kinase, EC 2.7.2.3
   3-Phospho-D-glycerate + ATP <-> 3-Phospho-D-glyceroyl phosphate + ADP  (cytosol)
   Genes: ABAYE_RS10675
   Rhea 14801, 14804; KEGG R01512; MetaNetX MNXR102538

8. Phosphoglycerate mutase, EC 5.4.2.1, 5.4.2.11, 5.4.2.12
   D-Glycerate 2-phosphate <-> 3-Phospho-D-glycerate  (cytosol)
   Genes: ABAYE_RS17600
   Rhea 15902, 15903; KEGG R01518; MetaNetX MNXR102547

9. Enolase, EC 4.2.1.11
   D-Glycerate 2-phosphate <-> H2O + Phosphoenolpyruvate  (cytosol)
   Genes: ABAYE_RS08670
   Rhea 10166, 10165; KEGG R00658; MetaNetX MNXR97932

10. Alcohol dehydrogenase (ethanol), EC 1.1.1.71, 1.1.1.1
   Ethanol + NAD+ <-> Acetaldehyde + H+ + NADH  (cytosol)
   Genes: ABAYE_RS04365 or ABAYE_RS07700 or ABAYE_RS07975 or ABAYE_RS09595 or p2ABAYE0004 or p3ABAYE0020 or p3ABAYE0024
   Rhea 25292, 25290; KEGG R00754; MetaNetX MNXR95725

11. Aldehyde dehydrogenase (acetaldehyde, NAD), EC 1.2.1.3, 1.2.1.5
   Acetaldehyde + H2O + NAD+ -> Acetate + 2 H+ + NADH  (cytosol)
   Genes: ABAYE_RS05595 or ABAYE_RS07685 or ABAYE_RS11785 or ABAYE_RS14150
   Rhea 25294, 25297; KEGG R00710; MetaNetX MNXR95749

12. Acetyl-CoA synthetase, EC 6.2.1.1
   Acetate + ATP + CoA <-> Acetyl-CoA + AMP + Diphosphate  (cytosol)
   Genes: ABAYE_RS01415 or ABAYE_RS07465 or ABAYE_RS18700
   Rhea 23179, 23178; KEGG R00235; MetaNetX MNXR95413

13. Pyruvate dehydrogenase (dihydrolipoamide) reversible, EC 2.3.1.168, 2.3.1.12
   S-Acetyldihydrolipoamide + CoA <-> Acetyl-CoA + Dihydrolipoamide  (cytosol)
   Genes: ABAYE_RS01325 or ABAYE_RS09975
   MetaNetX MNXR102430

14. Pyruvate dehydrogenase (dihydrolipoamide dehydrogenase) reversible, EC 1.8.1.4, 1.8.1.-
   Dihydrolipoamide + NAD+ -> H+ + Lipoamide + NADH  (cytosol)
   Genes: ABAYE_RS03080 or ABAYE_RS04445 or ABAYE_RS09970
   Rhea 33059, 33060; KEGG R01698; MetaNetX MNXR100066

15. Aldose 1-epimerase (glucose)
   D-Glucose (glc__bD_c) <-> D-Glucose (glc__D_c)  (cytosol)
   Genes: ABAYE_RS14110
   MetaNetX MNXR138465

16. Phosphoglucomutase, EC 5.4.2.2, 5.4.2.8, 5.4.2.5
   D-Glucose 1-phosphate <-> D-Glucose 6-phosphate  (cytosol)
   Genes: ABAYE_RS14575 or ABAYE_RS18855
   KEGG R08639; MetaNetX MNXR102548

17. Glucose 6 phosphate isomerase, EC 5.3.1.9, 5.1.3.15
   D-Glucose 6-phosphate <-> Beta D glucose 6 phosphate  (cytosol)
   Genes: ABAYE_RS18860
   MetaNetX MNXR99909

Genes: ABAYE_RS18860, ABAYE_RS05005, ABAYE_RS10665, ABAYE_RS17125, ABAYE_RS05305, ABAYE_RS10675, ABAYE_RS17600, ABAYE_RS08670, ABAYE_RS01415, ABAYE_RS07465, ABAYE_RS18700, ABAYE_RS05595, ABAYE_RS07685, ABAYE_RS11785, ABAYE_RS14150, ABAYE_RS04365, ABAYE_RS07700, ABAYE_RS07975, ABAYE_RS09595, p2ABAYE0004, p3ABAYE0020, p3ABAYE0024, ABAYE_RS03080, ABAYE_RS04445, ABAYE_RS09970, ABAYE_RS14110, ABAYE_RS14575, ABAYE_RS18855, ABAYE_RS01325, ABAYE_RS09975

Subsystem: Glycolysis/ Gluconeogenesis